MNXR193989: reaction in the MetaNetX namespace

Reaction: N-(20-hydroxy-5Z,8Z,11Z,14Z-eicosatetraenoyl)-ethanolamine (MNXM35488) + an oxidized flavin (MNXM729100) + H2O (WATER) = a reduced flavin (MNXM728238) + O2 (MNXM735438) + N-(5Z,8Z,11Z,14Z-eicosatetraenoyl)-ethanolamine (MNXM737355)
Not balanced or not checked.
Compounds:
- N-(20-hydroxy-5Z,8Z,11Z,14Z-eicosatetraenoyl)-ethanolamine (MNXM35488; chebi:136992), C22H37NO3, charge 0, SMILES O=C(CCC/C=C\C/C=C\C/C=C\C/C=C\CCCCCO)NCCO
- an oxidized flavin (MNXM729100; chebi:60531), C12H8N4O2*, charge -1, SMILES [*]N1C2=CC(C)=C(C)C=C2N=C2C(=O)[N-]C(=O)N=C21
- H2O (WATER; mnx:WATER), H2O, charge 0, SMILES [H]O[H]
- a reduced flavin (MNXM728238; chebi:62787), C12H11N4O2*, charge 0, SMILES [*]N1C2=CC(C)=C(C)C=C2NC2=C1NC(=O)NC2=O
- O2 (MNXM735438; chebi:15379), O2, charge 0, SMILES O=O
- N-(5Z,8Z,11Z,14Z-eicosatetraenoyl)-ethanolamine (MNXM737355; chebi:2700), C22H37NO2, charge 0, SMILES CCCCC/C=C\C/C=C\C/C=C\C/C=C\CCCC(=O)NCCO
EC numbers: 1.14.14

The same reaction in each source database:
- MetaCyc RXN66-665: anandamide + dioxygen + a reduced [NADPH-hemoprotein reductase] => 20-hydroxyanandamide + H2O + an oxidized [NADPH-hemoprotein reductase]
